Oxidative phosphorylation in Paramecium tetraurelia

Class: Energy metabolism

Member: Cytochrome c oxidase subunit 1, gene COI, UniProt P05489, EC 7.1.1.9
  4 Fe(II)-[cytochrome c] + O2 + 8 H(+)(in) => 4 Fe(III)-[cytochrome c] + 2 H2O + 4 H(+)(out) [RHEA:11436]
  Cofactors: heme, Cu cation
  Location: Mitochondrion inner membrane; Multi-pass membrane protein
  Evidence for the pathway: by similarity
